Caption: Mode of action of bioactive microbial compounds that modulate Fusarium mycotoxin production. Plant microbiomes contain beneficial or pathogenic microorganisms that produce compounds to modulate mycotoxin production by Fusarium. The wheat head microbiome bacterium Pseudomonas piscium (strain ZJU60) interacts with Fusarium graminearum [61]. P. piscium secretes phenazine-1-carboxamide (PCN) that enters Fusarium cells and inhibits the histone acetyltransferase activity of FgGcn5, likely through direct binding. Subsequently, histone acetylation is deregulated, leading to transcriptional suppression of the trichothecene biosynthesis gene FgTri1, disruption of the DON biosynthesis toxisome and reduced production of DON [61]. It is possible that other genes in the trichothecene biosynthetic pathway were also deregulated, as these genes are activated by Gcn5-dependent histone acetylation under DON-inducing growth conditions [6]. When P. piscium is co-cultivated with Fusarium, PCN production is increased, suggesting that this fungal–bacterial interaction stimulates PCN production [61]. Interestingly, PCN biosynthesis by Pseudomonas species has been reported to be repressed by Fusarium mycotoxin fusaric acid in another Pseudomonas (P. chlororaphis) [60]. F. graminearum and the seed-borne bacterial pathogen Burkholderia glumae interact cooperatively to promote their dispersal and disease progression on rice plants [64]. Toxoflavin is produced by B. glumae during this interaction, and it increases the expression of genes in the trichothecene biosynthetic pathway and DON production. Recently, fungal VOCs have been shown to inhibit the expression of trichothecene biosynthesis genes and mycotoxin production [39,63], but their identities and their exact molecular effects remain to be determined. Lines represent known direct/indirect positive effect or positive activation (solid lines) and hypothetical activation of downstream components (dashed lines). Red downward arrows represent an activity decrease. Abbreviations: DON, deoxynivalenol; FA, fusaric acid; FUM, fumonisin; PCN, phenazine-1-carboxamide; SAGA, Spt-Ada-Gcn5 acetyltransferase; TD, trichodiene; TOX, toxoflavin; TRI, trichothecene; VOC, volatile organic compound
Paper: Trichothecenes and Fumonisins: Key Players in Fusarium–Cereal Ecosystem Interactions. Alexandre Perochon, et al. Toxins (Basel). 2024 Feb;16(2). PMC10893083, F3
Pathway figure: Mode of action of bioactive microbial compounds that modulate Fusarium mycotoxin production
